HTR2A-HTR2B complex
Homo sapiens, CORUM

In the 5-hydroxytryptamine receptor (5-HT) 2A/2B heterodimers, the 5-HT 2A receptor contributed to the activation of the G(alpha)q /PLC-beta pathway in response to agonist, as demonstrated by the inhibitory effect of MDL100907; reciprocally, the 5-HT 2B receptor was also contributing to signaling when co-expressed with 5-HT 2A receptors, as demonstrated by the inhibitory effect of RS127445 (PMID: 28258217).

Functions: G protein-coupled receptor signaling pathway; serotonin receptor signaling pathway
Cell line: HEK293 cells
Purification: bioluminescence resonance energy transfer; coimmunoprecipitation
Reference: PMID 28258217

Subunits (2):
- HTR2A (5-hydroxytryptamine receptor 2A): 5-hydroxytryptamine receptor 2A
- HTR2B (5-hydroxytryptamine receptor 2B): 5-hydroxytryptamine receptor 2B
